Reaction: H2O + 2'-Deoxyguanosine 3',5'-bisphosphate <-> Phosphate + dGMP (SABIO-RK)

Chromobacterium violaceum: 3',5'-nucleoside bisphosphate phosphatase (EC 3.1.3.97), CV_1693 (Q7NXD4). Source: Prospecting for unannotated enzymes: discovery of a 3',5'-nucleotide bisphosphate phosphatase within the amidohydrolase superfamily (PMID 24401123).
  H2O + 2'-Deoxyguanosine 3',5'-bisphosphate => Phosphate + dGMP; pH 7.5, 30 °C; Km(2'-Deoxyguanosine 3',5'-bisphosphate) 5.2e-06 ± 4e-07 M, kcat 4.2 ± 0.1 s^-1, kcat/Km(2'-Deoxyguanosine 3',5'-bisphosphate) 7.9e+05 ± 6e+04 M^-1 s^-1